Taz, Tafazzin (Drosophila melanogaster)
=======================================

Lipid-related gene in the LIPID MAPS Proteome Database (LMP009183). Gene ID 36405. UniProt Q9V6G5.

Synonyms: CG8766; Dmel\CG8766; dTAZ; tafazzin; TAZ
Map Location: 49C2-49C2
GO function: transferase activity, transferring acyl groups (IEA)
GO process: phospholipid metabolic process (IEA)
Domains: Phospholipid/glycerol acyltransferase; Tafazzin